Organism: Homo sapiens

Receptors in cell-cell communication lists:
1. CYSLTR1 (Cysteinyl leukotriene receptor 1): listed by OmniPath ligrecextra; PMID 33753496
2. CYSLTR2 (Cysteinyl leukotriene receptor 2): listed by OmniPath ligrecextra; PMID 33753496
3. GPR17 (Uracil nucleotide/cysteinyl leukotriene receptor): listed by OmniPath ligrecextra

Ligand: GGT1+GGT5